Reaction: 3 H2O + GTP <-> Diphosphate + Formate + 2,5-Diamino-6-hydroxy-4-(5'-phosphoribosylamino)-pyrimidine (SABIO-RK)

Escherichia coli: GTP cyclohydrolase II (EC 3.5.4.25), ribA (P0A7I7). Source: Biosynthesis of riboflavin. Single turnover kinetic analysis of GTP cyclohydrolase II (PMID 11553632).
  GTP + H2O => Formate + Diphosphate + 2,5-Diamino-6-hydroxy-4-(5'-phosphoribosylamino)-pyrimidine
  GTP + H2O => Diphosphate + 2,5-Diamino-6-hydroxy-4-(5'-phosphoribosylamino)-pyrimidine + Formate
Escherichia coli: GTP cyclohydrolase II (EC 3.5.4.25), ribA (P0A7I7). Source: Purification and properties of guanosine triphosphate cyclohydrolase II from Escherichia coli (PMID 235552).
  GTP + H2O => Formate + Diphosphate + 2,5-Diamino-6-hydroxy-4-(5'-phosphoribosylamino)-pyrimidine; cofactor Mg2+; rate law Michaelis-Menten; pH 8.5, 42 °C; Km(GTP) 4.1e-05 M, concentration(GTP) 0 to 0.0002 M, concentration(Mg2+) 0.001 M